Pathway: L-lysine biosynthesis via DAP pathway
Organism: Vibrio cholerae serotype O1 (strain ATCC 39541 / Classical Ogawa 395 / O395)

Class: Amino-acid biosynthesis

Sub-pathway: (S)-tetrahydrodipicolinate from L-aspartate
Step 3 of 4: 4-hydroxy-tetrahydrodipicolinate synthase, gene dapA (VC0395_A1738), UniProt A5F699, EC 4.3.3.7
  L-aspartate 4-semialdehyde + pyruvate = (2S,4S)-4-hydroxy-2,3,4,5-tetrahydrodipicolinate + H2O + H(+) [RHEA:34171]
  Location: Cytoplasm
  Evidence for the pathway: by sequence model
Step 4 of 4: 4-hydroxy-tetrahydrodipicolinate reductase, gene dapB (VC0395_A1970), UniProt A5F5N9, EC 1.17.1.8
  (S)-2,3,4,5-tetrahydrodipicolinate + NAD(+) + H2O = (2S,4S)-4-hydroxy-2,3,4,5-tetrahydrodipicolinate + NADH + H(+) [RHEA:35323]
  (S)-2,3,4,5-tetrahydrodipicolinate + NADP(+) + H2O = (2S,4S)-4-hydroxy-2,3,4,5-tetrahydrodipicolinate + NADPH + H(+) [RHEA:35331]
  Location: Cytoplasm
  Evidence for the pathway: by sequence model

Sub-pathway: LL-2,6-diaminopimelate from (S)-tetrahydrodipicolinate (succinylase route)
Step 3 of 3: Succinyl-diaminopimelate desuccinylase, gene dapE (VC0395_A1734), UniProt A5F6B5, EC 3.5.1.18
  N-succinyl-(2S,6S)-2,6-diaminopimelate + H2O = (2S,6S)-2,6-diaminopimelate + succinate [RHEA:22608]
  Cofactors: Zn(2+), Co(2+)
  Evidence for the pathway: by sequence model

Sub-pathway: DL-2,6-diaminopimelate from LL-2,6-diaminopimelate
Step 1 of 1: Diaminopimelate epimerase, gene dapF (VC0395_A2393), UniProt A5F4I6, EC 5.1.1.7
  (2S,6S)-2,6-diaminopimelate = meso-2,6-diaminopimelate [RHEA:15393]
  Location: Cytoplasm
  Evidence for the pathway: by sequence model
